Organism: Staphylococcus aureus (strain USA300)

Sub-pathway: succinate from succinyl-CoA (ligase route)
Step 1 of 1: Succinate--CoA ligase [ADP-forming] subunit beta, gene sucC (SAUSA300_1138), UniProt Q2FHJ3, EC 6.2.1.5
  succinyl-CoA + ADP + phosphate => succinate + ATP + CoA [RHEA:17661]
  succinyl-CoA + GDP + phosphate => GTP + succinate + CoA [RHEA:22120]
  Cofactors: Mg(2+)
  Function: Succinyl-CoA synthetase functions in the citric acid cycle (TCA), coupling the hydrolysis of succinyl-CoA to the synthesis of either ATP or GTP and thus represents the only step of substrate-level phosphorylation in the TCA. The beta subunit provides nucleotide specificity of the enzyme and binds the substrate succinate, while the binding sites for coenzyme A and phosphate are found in the alpha subunit.
  Evidence for the pathway: by sequence model

Pathway: tricarboxylic acid cycle (carbohydrate metabolism) in Staphylococcus aureus (strain USA300).
